# BOS172722
Type: synthetic organic

Targets:
leucine rich repeat kinase 2 [LRRK2] (inhibitor, inhibition; pIC50 7.3; human; PMID 30199249)
mitogen-activated protein kinase 10 [MAPK10] (inhibitor, inhibition; pIC50 6.6; human; PMID 30199249)
mitogen-activated protein kinase 8 [MAPK8] (inhibitor, inhibition; pIC50 7.0; human; PMID 30199249)
mitogen-activated protein kinase 9 [MAPK9] (inhibitor, inhibition; pIC50 7.1; human; PMID 30199249)
TTK protein kinase [TTK] (inhibitor, inhibition; pKi 10.0; human; PMID 30199249)
TTK protein kinase [TTK] (inhibitor, inhibition; pIC50 8.0; human; PMID 30199249)